[125I]adrenomedullin
Type: peptide

Targets:
AM1 receptor [CALCRL|RAMP2] (agonist, full agonist; pKd 9.0-10.0; human)
AM2 receptor [CALCRL|RAMP3] (agonist, full agonist; pKd 9.0-10.0; human)